acetaldehyde biosynthesis I

Organism: Arabidopsis thaliana
Source: AraCyc PMN 17

Reactions in order:
1. ethanol + NAD+ <=> acetaldehyde + NADH + H+ (EC 1.1.1.1; ALCOHOL-DEHYDROG-RXN)
   enzyme: alcohol dehydrogenase, encoded by ADH (AT1G77120); evidence: PMID 2277648

Genes (10): ADH1, HOT5, AT5G24760, AT5G42250, AT4G22110, AT1G64710, AT1G22430, AT1G32780, AT1G22440, SAG13

Identifier: PWY-6333
Pathway class: Acetaldehyde Biosynthesis
Linked pathways: pyruvate -> glycolysis I (from glucose 6-phosphate)
References: PMID 12857811, 12381119, 19538397, 15143438, 3309331

Summary:
Supporting evidence for this pathway in Arabidopsis thaliana col: This pathway is on the list of Ubiquitous Plant Pathways (UPP) that was generated for the COMET project, which includes pathways that are thought to be present in all or most land plants. All UPP pathways are automatically imported into databases regardless of Pathologic predictions. Summary from MetaCyc: Acetaldehyde is released by plants into the atmosphere after a wide variety of stresses. Acetaldehyde is a potent antibiotic and its emission from damaged tissue may help prevent infections [PMID 12381119] and activate the expression of plant defense genes. Enhanced acetaldehyde emissions have been observed following mechanical wounding, desiccation, freeze–thaw events, herbivore attack, ozone fumigation, high light, high temperature, and many other biotic and abiotic stresses. Since acetaldehyde is reactive in the atmosphere, its emisions is of interest to atmospheric chemists, who are not able to account for large amounts of biogenic acetaldehyde [PMID 19538397]. One source of acetaldehyde is ethanol. In anoxic conditions, ethanol produced from ethanolic fermentation in roots is transported to leaves via the transpiration stream, where it is oxidized to acetaldehyde by alcohol dehydrogenase enzymes [PMID 15143438]. Bursts of acetaldehyde emissions were reported to occur following light–dark transitions. It has also been suggested that the full ethanolic fermentation pathway may be active in leaves under aerobic conditions. Sequence comparison of cis-regulating signals of acetaldehyde dehydrogenase (adh) from different species such as Nicotiana tabacum, Pisum sativum and Zea mays showed that a short stretch of the promoter region may be involved in the anaerobic regulation of plant adh genes [PMID 3309331].
